EC 1.2.5.3: aerobic carbon monoxide dehydrogenase (BRENDA) (part 1 of 3)
Reaction: CO + a quinone + H2O = CO2 + a quinol
Class: Oxidoreductases > Acting on the aldehyde or oxo group of donors > With a quinone or similar compound as acceptor
Synonyms: aerobic Mo/Cu-containing CO dehydrogenase, Carbon monoxide dehydrogenase, CO dehydrogenase, CODH, coxSML, Mo-CODH, Mo-Cu carbon monoxide dehydrogenase, Mo/Cu CODH, MoCu-CODH, molybdenum- and copper-containing carbon monoxide dehydrogenase, molybdenum- and copper-dependent CO dehydrogenase, molybdenum-containing carbon monoxide dehydrogenase, molybdenum-containing CO dehydrogenase, molybdenum-copper carbon monoxide dehydrogenase, molybdenum-copper CO dehydrogenase, molybdenum/copper-containing carbon monoxide dehydrogenase, molybdoenzyme carbon monoxide dehydrogenase
MetaCyc pathways: carbon monoxide oxidation to CO2

Protein:
- Bradyrhizobium japonicum, Bradyrhizobium japonicum 110spc4, Afipia carboxidovorans, synthetic construct [Lorite 2000, Wilcoxen 2011a, Zhang 2010, Gourlay 2006, Pelzmann 2014, Hollingsworth 2018]
- B8YAC9, B8YAC8, B8YAD0 (small, medium, and large subunit); Aeropyrum pernix, Aeropyrum pernix TB5 [Nishimura 2010]
- coxL (P19919) (and P19920 and P19921 genes coxL, coxM, and coxS; formerly Pseudomonas carboxydovorans strain OM5, genes coxS, coxM, and coxL); Afipia carboxidovorans, Afipia carboxidovorans DSM 1227 [Gremer 2000]
- coxL (P19919), coxM (P19920), coxS (P19921) (genes coxL, coxM, and coxS); Afipia carboxidovorans [Dobbek 1999]
- coxL (P19919), coxM (P19920), coxS (P19921) (genes coxL, coxM, and coxS; formerly Pseudomonas carboxydovorans strain OM5, genes coxS, coxM, and coxL encoded on the low-copy-number 133,058 bp-circular DNA megaplasmid pHCG3); Afipia carboxidovorans, Afipia carboxidovorans DSM 1227 [Resch 2005]
- coxL (P19919), coxM (P19920), coxS (P19921) (genes coxL, coxM, and coxS; genes coxS, coxM, and coxL); Afipia carboxidovorans ATCC 49405, Afipia carboxidovorans [Wilcoxen 2011b, Wilcoxen 2013]
- coxL (P19919), coxM (P19920), coxS (P19921) (genes coxL, coxM, and coxS; the enzyme is encoded by coxMSL structural genes in the megaplasmid-localized coxBCMSLDEFGHIK gene cluster); Afipia carboxidovorans [Hille 2015]
- coxL (P19919), coxM (P19920), coxS (P19921) (large, medium, and small subunits; large, medium, and small subunits of CODH are encoded by the structural genes coxL, coxM, and coxS, respectively. They reside on the 128-kb megaplasmid pHCG3); Afipia carboxidovorans, Afipia carboxidovorans OM5 [Schubel 1995]
- coxM (P19920); Afipia carboxidovorans [Stein 2014]
- coxS (P19921), coxM (P19920), coxL (P19919) (P19921 i.e. small subunit CoxS, P19920 i.e. medium subunit CoxM, P19919 i.e. large subunit CoxL); Afipia carboxidovorans, Afipia carboxidovorans DSM 1227 [Kaufmann 2018]
- cutL (P19913), cutM (P19914), cutS (P19915) (large, medium, and small subunit); Hydrogenophaga pseudoflava [Stein 2014]
- cutL (P19913), cutM (P19914), cutS (P19915) (large, medium, and small subunits; genes cutM, cutS, and cutL); Hydrogenophaga pseudoflava, Hydrogenophaga pseudoflava DSM 1084 [Kang 1999]
- cutS (P19915) (formerly Pseudomonas carboxydoflava); Hydrogenophaga pseudoflava, Hydrogenophaga pseudoflava DSM 1084 [Hanzelmann 2000]
- cutS (P19915), cutM (P19914), cutL (P19913) (P19915 i.e. small Subunit CutS, P19914 i.e. medium subunit CutM, P19913 i.e. large subunit CutL); Hydrogenophaga pseudoflava [Reginald 2019]

Reaction and mechanism:
- CO + a quinone + H2O = CO2 + a quinol (CO initially binds rapidly to the enzyme, possibly at the Cu(I) of the active site, prior to undergoing oxidation. A Mo(V) species exhibits strong coupling to the copper of the active center, the rate-limiting step of overall turnover is likely in the reductive half-reaction); Afipia carboxidovorans [Zhang 2010]
- CO + a quinone + H2O = CO2 + a quinol (hypothetical reaction mechanism, overview); Afipia carboxidovorans [Dobbek 1999]
- CO + a quinone + H2O = CO2 + a quinol (proposed reaction mechanisms for CO dehydrogenase, the rate-limiting step for overall turnover resides in the reductive half-reaction, reoxidation of reduced enzyme by quinones occurs at the FAD site); Afipia carboxidovorans [Hille 2015]
- CO + a quinone + H2O = CO2 + a quinol (reaction mechanism that initially involves nucleophilic attack of a Mo=O oxo on the carbon center of Cu(I)-CO, resulting in a 5-membered cyclic m2-e(2) CO2-bridged Mo(VI)-Cu(I)-Cys complex I that can bind HO-/H2O to yield 1-OH. This is followed by a second nucleophilic attack on the activated mu2-nu2 CO2 carbon centre of 1-OH to yield a Mo(IV)-bicarbonate product complex, 1-P. This second nucleophilic attack is suggested based on electronic structure description of cyclic m2-e(2) CO2-bridged Mo(VI)-Cu(I)-Cys complex I, which possesses a bent and activated CO2 bound to the Mo and Cu ions. Proposed catalytic cycle for CODH that avoids formation of a stable C-S bonded cyclic m2-e(2) CO2-bridged Mo(VI)-Cu(I)-Cys complex II); Hydrogenophaga pseudoflava [Stein 2014]
- CO + a quinone + H2O = CO2 + a quinol (reaction mechanism that initially involves nucleophilic attack of a Mo=O oxo on the carbon center of Cu(I)-CO, resulting in a 5-membered cyclic m2-e(2) CO2-bridged Mo(VI)-Cu(I)-Cys complex I that can bind HO-/H2O to yield 1-OH. This is followed by a second nucleophilic attack on the activated mu2-nu2 CO2 carbon centre of 1-OH to yield a Mo(IV)-bicarbonate product complex, 1-P. This second nucleophilic attack is suggested based on our electronic structure description of cyclic m2-e(2) CO2-bridged Mo(VI)-Cu(I)-Cys complex I, which possesses a bent and activated CO2 bound to the Mo and Cu ions. Proposed catalytic cycle for CODH that avoids formation of a stable C-S bonded cyclic m2-e(2) CO2-bridged Mo(VI)-Cu(I)-Cys complex II); Afipia carboxidovorans [Stein 2014]

Natural substrates and products:
- air-stable CO dehydrogenase having a binuclear molybdenum- and copper-containing active site catalyzes the first step in this process, the oxidation of CO to CO2, with the reducing equivalents. Enzyme reduction and reactivity with H2, kinetics, overview; Afipia carboxidovorans [Hille 2015]
- carbon monoxide dehydrogenases (CO dehydrogenases) are enzymes which catalyze the oxidation of CO to CO2 yielding two electrons and two protons (CO + H2O = CO2 + 2e- + 2H+) or the reverse reaction. CO oxidation by CO dehydrogenase proceeds at a unique bimetallic [CuSMoO2] cluster which matures posttranslationally while integrated into the completely folded apoenzyme; Afipia carboxidovorans [Pelzmann 2014]
- CO + a quinone + H2O -> CO2 + a quinol; Hydrogenophaga pseudoflava, Hydrogenophaga pseudoflava DSM 1084, Afipia carboxidovorans, Afipia carboxidovorans ATCC 49405 [Hanzelmann 2000, Wilcoxen 2011a, Zhang 2010, Wilcoxen 2011b, Stein 2014]
- CO + ubiquinone + H2O -> CO2 + ubiquinol; Afipia carboxidovorans [Wilcoxen 2013]
- CO + ubiquinone + H2O -> CO2 + ubiquinol (ubiquinone is the likely physiological oxidant for CO dehydrogenase); Afipia carboxidovorans [Hille 2015]

Substrates and products:
- analysis of mechanism of H2 oxidation, which involves initial binding of H2 to the copper of the binuclear center, displacing the bound water, followed by sequential deprotonation through a copper-hydride intermediate to reduce the binuclear center.The enzyme can be reduced by H2 with a limiting rate constant of 5.3/s and a dissociation constant Kd of 0.525 mM, steady-state and stopped-flow rapid reaction kinetics, overview; Afipia carboxidovorans [Wilcoxen 2013]
- is able to catalyze both the oxidation of CO to CO2 and the oxidation of H2 to protons and electrons; Afipia carboxidovorans, Afipia carboxidovorans DSM 1227 [Kaufmann 2018]
- quinones are unusual physiological oxidants for this family of enzymes; Afipia carboxidovorans [Wilcoxen 2011a]
- routine activity is determined by the CO-dependent reduction of methylene blue. No activity with cytochrome b561. Quinone substrates interacted with CODH at its FAD site; Afipia carboxidovorans ATCC 49405 [Wilcoxen 2011b]
- the CO dehydrogenation reaction requires the oxidized state of the enzyme. The oxidation of CO mediated by CO dehydrogenase is followed spectrophotometrically with 1-phenyl-2-(4-iodophenyl)-3-(4-nitrophenyl)-2H-tetrazolium chloride/1-methoxyphenazine methosulfate as artificial electron acceptors. Oxidation of xanthine by CO dehydrogenase; Afipia carboxidovorans, Afipia carboxidovorans DSM 1227 [Resch 2005]
- CO + 1,2-naphthoquinone-4-sulfonic acid + H2O -> CO2 + 1,2-naphthoquinol-4-sulfonic acid; Afipia carboxidovorans ATCC 49405, Afipia carboxidovorans [Wilcoxen 2011b, Hille 2015]
- CO + 1,4-naphthoquinone + H2O -> CO2 + 1,4-naphthoquinol; Afipia carboxidovorans ATCC 49405, Afipia carboxidovorans [Wilcoxen 2011b, Hille 2015]
- CO + 2-(4-iodophenyl)-3-(4-nitrophenyl)-2H-tetrazolium chloride + H2O -> CO2 + reduced 2-(4-iodophenyl)-3-(4-nitrophenyl)-2H-tetrazolium chloride; Hydrogenophaga pseudoflava, Hydrogenophaga pseudoflava DSM 1084, Afipia carboxidovorans, Afipia carboxidovorans DSM 1227 [Kang 1999, Kaufmann 2018]
- CO + a quinone + H2O -> CO2 + a quinol; Afipia carboxidovorans [Dobbek 1999, Gourlay 2006, Hille 2015]
- CO + a quinone + H2O -> CO2 + a quinol (the enzyme catalyzes the oxidation of CO to CO2, yielding two electrons and two H+); Afipia carboxidovorans [Zhang 2010]
- CO + benzoquinone + H2O -> CO2 + benzoquinol; Afipia carboxidovorans ATCC 49405, Afipia carboxidovorans [Wilcoxen 2011b, Hille 2015]
- CO + methyl viologen + H2O -> CO2 + reduced methylene blue (methyl viologen as an electron acceptor and saturated carbon monoxide as an electron donor); Aeropyrum pernix, Aeropyrum pernix TB5 [Nishimura 2010]
- CO + methylene blue + H2O -> CO2 + NAD+ (methyl blue as an electron acceptor and saturated carbon monoxide as an electron donor); Aeropyrum pernix, Aeropyrum pernix TB5 [Nishimura 2010]
- CO + NADH + H+ + H2O -> CO2 + NADP+; Aeropyrum pernix, Aeropyrum pernix TB5 [Nishimura 2010]
- CO + NADPH + H+ + H2O -> CO2 + reduced methyl viologen; Aeropyrum pernix, Aeropyrum pernix TB5 [Nishimura 2010]
- CO + ubiquinone + H2O -> CO2 + ubiquinol (oxidation of carbon monoxide occurs at the binuclear center with reducing equivalents passed from the redox-active molybdenum to the proximal Fe-S cluster I to the distal Fe-S cluster II and finally to the FAD cofactor); Afipia carboxidovorans [Wilcoxen 2013]
- CO + ubiquinone-1 + H2O -> CO2 + ubiquinol-1 [Wilcoxen 2011b]

Cofactors:
- CODH shows carbon monoxide oxidation activity with all tested electron acceptors, including methyl viologen, NAD+, NADP+, and methylene blue. Specific activity is increased by about 20% when NAD+ and NADP+ are used as electron acceptors, compared with methyl viologen, and by about 50% when methylene blue is used; Aeropyrum pernix [Nishimura 2010]
- a seleno-molybdo-iron-sulfur-flavoprotein; Hydrogenophaga pseudoflava [Hanzelmann 2000]
- presence of FAD, Fe/S clusters, and a [CuSMoO2] coordination in the active site determined by Raman spectra; Afipia carboxidovorans [Zhang 2010]
- rescue of 50% enzyme activity by in vitro reconstitution of the active site through the supply of sulfide first and subsequently of Cu(I) under reducing conditions. Immature forms of CO dehydrogenase isolated from the bacterium, which are deficient in S and/or Cu at the active site, are similarly activated. The [CuSMoO2] cluster is properly reconstructed. Sulfane sulfur is bound in the active site of CO dehydrogenase. Rebuilding a functional [CuSMoO2] centre by first generating a [MoO3] centre in the active site of CO dehydrogenase; Afipia carboxidovorans [Resch 2005]
- the enzyme contains 2.29 mol of Mo, 7.96 mol of Fe, 7.60 mol of S, and 1.99 mol of flavins at a 1.15:4:3.82:1 molar ratio, but contains no tungsten; Bradyrhizobium japonicum [Lorite 2000]
- the enzyme is a molybdo iron-sulfur flavoprotein; Afipia carboxidovorans [Pelzmann 2014]
- the enzyme is a molybdo iron-sulfur flavoprotein containing S-selanylcysteine. The redox components of one LMS-structured monomer are the MCD-molybdenum cofactor, composed of a molybdenum ion with two oxo- and one hydroxoligand, complexed by the enedithiolene group of MCD, [2Fe-2S] clusters of type I and type II, and a noncovalently bound FAD molecule; Afipia carboxidovorans [Dobbek 1999]
- [2Fe-2S]-center (presence of 2 [Fe2S2] clusters, UV-vis spectrum shows a shoulder at 550 nm); Afipia carboxidovorans [Kaufmann 2018]
- [CuSMoO2] cluster (CO oxidation by CO dehydrogenase proceeds at a unique [Mo+VIO2-S-Cu+I-S-Cys] cluster which matures posttranslationally while integrated into the completely folded apoenzyme. The Mo ion of the cluster is coordinated by the ene-dithiolate of the molybdopterin cytosine dinucleotide cofactor (MCD). The cofactor biosynthesis starts with the MgATP-dependent, reductive sulfuration of [MoVIO3] to [MoVO2SH] which entails the AAA+-ATPase chaperone CoxD. Then MoV is reoxidized and Cu1+-ion is integrated. Copper is supplied by the soluble CoxF protein which forms a complex with the membrane-bound von Willebrand protein CoxE through RGD-integrin interactions and enables the reduction of CoxF-bound Cu2+, employing electrons from respiration. Copper appears as Cu2+-phytate, is mobilized through the phytase activity of CoxF and then transferred to the CoxF putative copperbinding site. The coxG gene does not participate in the maturation of the bimetallic cluster); Afipia carboxidovorans [Pelzmann 2014]
- [CuSMoO2] cofactor; Afipia carboxidovorans [Zhang 2010]
- an S-selanylcysteine-containing 88.7-kDa molybdoprotein, a 17.8-kDa iron-sulfur protein, and a 30.2-kDa flavoprotein in a (LMS)2 subunit structure; Afipia carboxidovorans [Gremer 2000]
- benzoquinone; Afipia carboxidovorans [Hille 2015]
- FAD; Afipia carboxidovorans [Zhang 2010, Wilcoxen 2013, Pelzmann 2014]
- FAD (FAD is bound in a fold formed by the N-terminal and middle domains. In the N-terminal domain a beta-turn part of a betaalphabeta-unit of a three-stranded parallel beta-sheet contains the motif 32AGGHS36 which interacts with the FAD diphosphate. FAD binding structure, overview); Hydrogenophaga pseudoflava [Hanzelmann 2000]
- FAD (FAD is bound in the medium subunit, a flavoprotein); Afipia carboxidovorans [Resch 2005]
- FAD (bound by the medium subunit); Afipia carboxidovorans [Wilcoxen 2011a]
- FAD (in the medium subunit); Hydrogenophaga pseudoflava [Kang 1999]
- FAD (located in the medium subunit); Afipia carboxidovorans [Hille 2015]
- FAD (one noncovalently bound FAD molecule per monomer, FAD-binding occurs on the M subunit and requires conformational changes of subunit M introduced through the binding of subunt M to subunits LS. In air-oxidized CO dehydrogenase, the flavin is fully oxidized); Afipia carboxidovorans [Dobbek 1999]
- FAD (the GLGTYG sequence, residues 564 to 569, in large subunit CoxL is identical to dinucleotide-binding motif GXGXXG/A, an FAD binding site. The FAD-binding domain of the ferredoxin-NADP+ reductase type is absent); Afipia carboxidovorans [Schubel 1995]
- FAD FAD is bound in the medium subunit. The flavoprotein can be removed from CO dehydrogenase by dissociation with sodium dodecylsulfate, the resulting M(LS)2- or (LS)2-structured CO dehydrogenase species can be reconstituted with the recombinant apoflavoprotein produced in Escherichia coli, structural and functional analysis of FAD binding in CO dehydrogenase; Afipia carboxidovorans [Gremer 2000]
- flavin; Bradyrhizobium japonicum [Lorite 2000]
- methyl viologen; Aeropyrum pernix [Nishimura 2010]
- methylene blue; Aeropyrum pernix [Nishimura 2010]
- Mo/Cu cofactor; Afipia carboxidovorans [Wilcoxen 2013]
- molybdenum cofactor; Afipia carboxidovorans [Schubel 1995]
- molybdenum cofactor (in the large subunit); Hydrogenophaga pseudoflava [Kang 1999]
- molybdenum cofactor (molybdopterin cytosine dinucleotide as the organic portion of the Bradyrhizobium japonicum CODH molybdenum cofactor); Bradyrhizobium japonicum [Lorite 2000]
- molybdenum cofactor (presence of a square pyramidal (Mo) oxidized active site, i.e. [(MCD)MoVIOX(Fe-S)CuI(S-Cys)]n, MCD = molybdopterin cytosine dinucleotide, X = OH3 or O4, cofactor reaction mechanism, computational modelling, overview); Afipia carboxidovorans [Gourlay 2006]
- molybdenum-containing cofactor (the active site molybdenum center located in teh large subunit. The molybdenum becomes reduced in the final step of the reaction); Afipia carboxidovorans [Wilcoxen 2011a]
- molybdopterin cofactor; Aeropyrum pernix [Nishimura 2010]
- molybdopterin cofactor (the L subunit carries the molybdenum cofactor, which is a mononuclear complex of Mo and molybdopterin-cytosine dinucleotide (MCD). The latter occurs in a redox state that is reduced by two electrons compared with the fully oxidized state, a tricyclic tetrahydropterin-pyran system. The MCD-molybdenum cofactor is buried at the center of the L subunit and is ligated through a dense network of hydrogen bonds originating from both domains of subunit L. The geometry of the first coordination sphere around the Mo ion is a distorted square pyramid); Afipia carboxidovorans [Dobbek 1999]
- molybdopterin cofactor (the structure of the active site binuclear center of CO dehydrogenase in its oxidized form, overview. The oxidized Mo(VI) ion has the distorted square-pyramidal coordination geometry seen in other members of the xanthine oxidase family of molybdenum-containing enzymes, with an apical Mo=O and an equatorial plane consisting of a second Mo=O group rather than the catalytically labile Mo-OH seen in other family members and two sulfurs from a pyranopterin cofactor that is common to all molybdenum and tungsten enzymes. The pyranopterin cofactor is present as the dinucleotide of cytosine); Afipia carboxidovorans [Hille 2015]
- molybdopterin cofactor the molybdoprotein of CO dehydrogenase carries the molybdopterin cytosine dinucleotide (MCD)1-type of molybdenum cofactor and the unique active-site loop Gly383-Val-Ala-Tyr-Arg-Cys-Ser-Phe-Arg391, which positions the catalytically essential S-selanylcysteine 388 in a distance of 3.7 A to the molybdenum ion; Afipia carboxidovorans [Gremer 2000]
- NAD+; Aeropyrum pernix [Nishimura 2010]
- NADP+; Aeropyrum pernix [Nishimura 2010]
- phenazine methosulfate (artificial electron carrier); Bradyrhizobium japonicum [Lorite 2000]
- quinone; Hydrogenophaga pseudoflava [Stein 2014]
- quinone (quinone cofactors interact with CODH at its FAD site); Afipia carboxidovorans [Hille 2015]
- seleno-molybdenum-cofactor (analysis of the architecture and arrangements of the molybdopterin-cytosine dinucleotide-type of the molybdenum cofactor. The hydrogen bonding interaction pattern of the molybdenum cofactor involves 27 hydrogen bonds with the surrounding protein. Of these, eight are with the cytosine moiety, eight with the diphosphate, six with the pyranopterin, and five with the ligands of the Mo. A 5'-CDP residue is present in Mominus CODH, whereas the Mo-pyranopterin moiety is absent. Different side-chain conformations of the active site residues S-selanyl-Cys385 and Glu757 in Moplus and Mominus CODH indicate a side-chain flexibility and a function of the Mo ion in the proper orientation of both residues. Function of the Mo ion in the proper orientation of active-site residues S-selanyl-Cys385 and Glu757. Mo is an absolute requirement for the conversion of molybdopterin to MCD, a tricyclic tetra-hydropterin-pyran system reduced by two electrons when compared to the fully oxidized state, as well as for insertion of the Mo cofactor into CODH); Hydrogenophaga pseudoflava [Hanzelmann 2000]
- ubiquinone; Afipia carboxidovorans [Wilcoxen 2013]
- ubiquinone-1; Afipia carboxidovorans [Hille 2015]

Metals and ions:
- metal contents are determined by inductively coupled plasma atomic emission spectrometry; Afipia carboxidovorans [Zhang 2010]
- the binuclear active site contains copper as well as molybdenum; Afipia carboxidovorans [Wilcoxen 2013]
- the enzyme contains 2.29 mol of Mo, 7.96 mol of Fe, 7.60 mol of S, and 1.99 mol of flavins at a 1.15:4:3.82:1 molar ratio, but contains no tungsten; Bradyrhizobium japonicum [Lorite 2000]
- the removal of Cu and S from the active site changes the functional [CuSMoO2] centre into a non-functional [MoO3] centre. The insertion of a sulfur atom from sodium sulfide into the [MoO3] center yielding a [MoO2S] center. The latter does not catalyze the oxidation of CO referring to a nonfunctional Mo-centre. Resulfuration of the [MoO3] centre and transfer of Cu from the Cu(I)thiourea complex to the [MoO2S] centre partially restores the specific CO oxidizing activity; Afipia carboxidovorans [Resch 2005]
- the structure of the catalytically inactive Mominus CODH indicates that an intracellular Mo-deficiency affects exclusively the active site of the enzyme as an incomplete non-functional molybdenum cofactor is synthesized. The 5'-CDP residue is present in Mominus CODH, whereas the Mo-pyranopterin moiety is absent. In Moplus CODH the selenium faces the Mo ion and flips away from the Mo site in Mominus CODH; Hydrogenophaga pseudoflava [Hanzelmann 2000]
- [2Fe-2S] cluster (a type I and a type II [2Fe-2S] center. The iron-sulfur protein carries the two [2Fe-2S] clusters, which can be distinguished by electron paramagnetic resonance spectroscopy); Afipia carboxidovorans [Resch 2005]
- [2Fe-2S] cluster (two [2Fe-2S] iron-sulfur clusters in the small subunit); Afipia carboxidovorans [Hille 2015]
- [2Fe-2S] cluster (two distinct [2Fe-2S] clusters, the small subunit CoxS contains motifs indicative of type I and II [2Fe-2S] cluster, structure and binding strutcures, overview); Afipia carboxidovorans [Schubel 1995]
- [2Fe-2S] cluster (two types of [2Fe-2S] clusters, [2Fe-2S] clusters of type I and type II, the two [2Fe-2S] clusters are located in the S subunit. These prosthetic groups form a pathway for the electrons to the FAD. The C-terminal domain (residues 77-161) carries the proximal [2Fe-2S] cluster. The cluster is buried in CO dehydrogenase about 11 A below the protein surface at the interface between the S and the L subunit and is adjacent to the MCD-molybdenum cofactor. The [2Fe-2S] cluster is located at the N terminus of two alpha-helices that participate in a four-helix bundle of twofold symmetry); Afipia carboxidovorans [Dobbek 1999]
- [2Fe-2S] cluster (type I and type II [2Fe-2S] clusters); Hydrogenophaga pseudoflava [Hanzelmann 2000]
- [2Fe-2S] cluster the type II 2Fe:2S center is identified in the N-terminal domain and the type I center in the C-terminal domain of the iron-sulfur protein; Afipia carboxidovorans [Gremer 2000]
- [CuSMoO2] cluster (CO oxidation by CO dehydrogenase proceeds at a unique [Mo+VIO2-S-Cu+I-S-Cys] cluster which matures posttranslationally while integrated into the completely folded apoenzyme. The Mo ion of the cluster is coordinated by the ene-dithiolate of the molybdopterin cytosine dinucleotide cofactor (MCD). The cofactor biosynthesis starts with the MgATP-dependent, reductive sulfuration of [MoVIO3] to [MoVO2SH] which entails the AAA+-ATPase chaperone CoxD. Then MoV is reoxidized and Cu1+-ion is integrated. Copper is supplied by the soluble CoxF protein which forms a complex with the membrane-bound von Willebrand protein CoxE through RGD-integrin interactions and enables the reduction of CoxF-bound Cu2+, employing electrons from respiration. Copper appears as Cu2+-phytate, is mobilized through the phytase activity of CoxF and then transferred to the CoxF putative copperbinding site. The coxG gene does not participate in the maturation of the bimetallic cluster); Afipia carboxidovorans [Pelzmann 2014]
- [CuSMoO2] cluster (the Mo-ion in the oxidized cluster is in +VI oxidation state and upon incubation with CO or sodium dithionite is reduced to Mo(IV). The Cu ion permanently remains in the +1 oxidation state. The ligands around Mo form a distorted square pyramidal geometry. The large subunit forms a molybdoprotein); Afipia carboxidovorans [Resch 2005]
- copper; Afipia carboxidovorans [Kaufmann 2018]
- copper (Mo/Cu-containing enzyme active site); Afipia carboxidovorans [Wilcoxen 2013]
- copper (bimetallic [CuSMoO2] cluster); Afipia carboxidovorans [Pelzmann 2014]
- copper (essential, in the [CuSMoO2] cluster); Afipia carboxidovorans [Resch 2005]
- Cu; Hydrogenophaga pseudoflava, Afipia carboxidovorans [Stein 2014]
- Cu (essential for enzyme activity, 1.69 Cu per mol of enzyme dimer); Afipia carboxidovorans [Zhang 2010]
- Cu2+; Afipia carboxidovorans [Gourlay 2006]
- Fe-S cluster (proximal Fe-S cluster I and distal Fe-S cluster II); Afipia carboxidovorans [Wilcoxen 2013]
- Fe2+; Afipia carboxidovorans, Hydrogenophaga pseudoflava [Dobbek 1999, Kang 1999, Hille 2015]
- Fe2+ (7.6 mol/mol of enzyme); Bradyrhizobium japonicum [Lorite 2000]
- Fe2+ (8.05 Fe per mol of enzyme dimer, in the Fe-S cluster); Afipia carboxidovorans [Zhang 2010]
- Fe2+ (in two [2Fe-2S] clusters); Afipia carboxidovorans [Resch 2005]
- Fe2+ (in type I and type II [2Fe-2S] clusters); Hydrogenophaga pseudoflava [Hanzelmann 2000]
- Fe2+ (iron-sulfur cluster); Afipia carboxidovorans [Pelzmann 2014]
- Fe2+ (the small subunit CoxS harbors two [2Fe-2S] iron-sulfur clusters); Afipia carboxidovorans [Wilcoxen 2011a]
- Fe2+ in two [2Fe-2S] clusters; Afipia carboxidovorans [Gremer 2000]
- iron-sulfur center (two [2Fe-2S] clusters in the small subunit); Hydrogenophaga pseudoflava [Kang 1999]
- Mo; Hydrogenophaga pseudoflava, Afipia carboxidovorans [Stein 2014]
- Mo (the pentacoordinated Mo(VI) exhibits a distorted square pyramidal coordination geometry. Function of the Mo ion in the proper orientation of active-site residues S-selanyl-Cys385 and Glu757. Mo is an absolute requirement for the conversion of molybdopterin to MCD, a tricyclic tetra-hydropterin-pyran system reduced by two electrons when compared to the fully oxidized state, as well as for the insertion of the Mocofactor into CODH); Hydrogenophaga pseudoflava [Hanzelmann 2000]
- Mo2+ (7.6 mol/mol of enzyme); Bradyrhizobium japonicum [Lorite 2000]
- Mo3+ (essential for enzyme activity, 1.82 Mo per mol of enzyme dimer); Afipia carboxidovorans [Zhang 2010]
- Molybdenum; Afipia carboxidovorans, Hydrogenophaga pseudoflava, Aeropyrum pernix [Schubel 1995, Kang 1999, Nishimura 2010, Wilcoxen 2011a, Gourlay 2006, Hille 2015, Kaufmann 2018]
- Molybdenum (Mo/Cu-containing enzyme active site. The overall configuration of the binuclear center is L-MoVIO2-microS-CuI-Cys388, with L representing a bidentate pyranopterin cofactor common to all molybdenum enzymes other than nitrogenase); Afipia carboxidovorans [Wilcoxen 2013]
- Molybdenum (bimetallic [CuSMoO2] cluster); Afipia carboxidovorans [Pelzmann 2014]
- Molybdenum (essential, in the [CuSMoO2] cluster); Afipia carboxidovorans [Resch 2005]
- Molybdenum (in air-oxidized CO dehydrogenase, the oxidation state of Mo is +VI); Afipia carboxidovorans [Dobbek 1999]
- Molybdenum in the molybdoprotein; Afipia carboxidovorans [Gremer 2000]
- Se; Afipia carboxidovorans [Zhang 2010]
- Se (active-site residues S-selanyl-Cys385 and Glu757); Hydrogenophaga pseudoflava [Hanzelmann 2000]
- selenium (necessity of S-selanylcysteine for the catalyzed reaction, the selenium atom of S-selanylcysteine at the active site is located in a distance of 3.7 A from the Mo ion. It is near the equatorial oxo and hydroxo group of the Mo ion); Afipia carboxidovorans [Dobbek 1999]
- selenium an S-selanylcysteine-containing large subunit; Afipia carboxidovorans [Gremer 2000]

References:
[Schubel 1995] Schubel, U.; Kraut, M.; Morsdorf, G.; Meyer, O. Molecular characterization of the gene cluster coxMSL encoding the molybdenum-containing carbon monoxide dehydrogenase of Oligotropha carboxidovorans (1995), J. Bacteriol., 177, 2197-2203.
[Dobbek 1999] Dobbek, H.; Gremer, L.; Meyer, O.; Huber, R. Crystal structure and mechanism of CO dehydrogenase, a molybdo iron-sulfur flavoprotein containing S-selanylcysteine (1999), Proc. Natl. Acad. Sci. USA, 96, 8884-8889.
[Kang 1999] Kang, B.S.; Kim, Y.M. Cloning and molecular characterization of the genes for carbon monoxide dehydrogenase and localization of molybdopterin, flavin adenine dinucleotide, and iron-sulfur centers in the enzyme of Hydrogenophaga pseudoflava (1999), J. Bacteriol., 181, 5581-5590.
[Lorite 2000] Lorite, M.J.; Tachil, J.; Sanjuan, J.; Meyer, O.; Bedmar, E.J. Carbon monoxide dehydrogenase activity in Bradyrhizobium japonicum (2000), Appl. Environ. Microbiol., 66, 1871-1876.
[Hanzelmann 2000] Hanzelmann, P.; Dobbek, H.; Gremer, L.; Huber, R.; Meyer, O. The effect of intracellular molybdenum in Hydrogenophaga pseudoflava on the crystallographic structure of the seleno-molybdo-iron-sulfur flavoenzyme carbon monoxide dehydrogenase (2000), J. Mol. Biol., 301, 1221-1235.
[Nishimura 2010] Nishimura, H.; Nomura, Y.; Iwata, E.; Sato, N.; Sako, Y. Purification and characterization of carbon monoxide dehydrogenase from the aerobic hyperthermophilic archaeon Aeropyrum pernix (2010), Fish. Sci., 76, 999-1006.
[Wilcoxen 2011a] Wilcoxen, J.; Snider, S.; Hille, R. Substitution of silver for copper in the binuclear Mo/Cu center of carbon monoxide dehydrogenase from Oligotropha carboxidovorans (2011), J. Am. Chem. Soc., 133, 12934-12936.
[Zhang 2010] Zhang, B.; Hemann, C.F.; Hille, R.; J. Biol. Chem. 285, 12571-12578 (2010) Kinetic and spectroscopic studies of the molybdenum-copper CO dehydrogenase from Oligotropha carboxidovorans
[Wilcoxen 2011b] Wilcoxen, J.; Zhang, B.; Hille, R. Reaction of the molybdenum- and copper-containing carbon monoxide dehydrogenase from Oligotropha carboxydovorans with quinones (2011), Biochemistry, 50, 1910-1916.
[Stein 2014] Stein, B.; Kirk, M. Orbital contributions to CO oxidation in Mo-Cu carbon monoxide dehydrogenase (2014), Chem. Commun. (Camb.), 50, 1104-1106.
[Gourlay 2006] Gourlay, C.; Nielsen, D.; White, J.; Knottenbelt, S.; Kirk, M.; Young, C. Paramagnetic active site models for the molybdenum-copper carbon monoxide dehydrogenase (2006), J. Am. Chem. Soc., 128, 2164-2165.
[Gremer 2000] Gremer, L.; Kellner, S.; Dobbek, H.; Huber, R.; Meyer, O. Binding of flavin adenine dinucleotide to molybdenum-containing carbon monoxide dehydrogenase from Oligotropha carboxidovorans. Structural and functional analysis of a carbon monoxide dehydrogenase species in which the native flavoprotein has been replaced by its recombinant counterpart produced in Escherichia coli (2000), J. Biol. Chem., 275, 1864-1872.
[Wilcoxen 2013] Wilcoxen, J.; Hille, R. The hydrogenase activity of the molybdenum/copper-containing carbon monoxide dehydrogenase of Oligotropha carboxidovorans (2013), J. Biol. Chem., 288, 36052-36060.
[Resch 2005] Resch, M.; Dobbek, H.; Meyer, O. Structural and functional reconstruction in situ of the [CuSMoO 2] active site of carbon monoxide dehydrogenase from the carbon monoxide oxidizing eubacterium Oligotropha carboxidovorans (2005), J. Biol. Inorg. Chem., 10, 518-528.
[Pelzmann 2014] Pelzmann, A.; Mickoleit, F.; Meyer, O. Insights into the posttranslational assembly of the Mo-, S- and Cu-containing cluster in the active site of CO dehydrogenase of Oligotropha carboxidovorans (2014), J. Biol. Inorg. Chem., 19, 1399-1414.
[Hille 2015] Hille, R.; Dingwall, S.; Wilcoxen, J. The aerobic CO dehydrogenase from Oligotropha carboxidovorans (2015), J. Biol. Inorg. Chem., 20, 243-251.
[Kaufmann 2018] Kaufmann, P.; Duffus, B.R.; Teutloff, C.; Leimkuehler, S. Functional Studies on Oligotropha carboxidovorans molybdenum-copper CO dehydrogenase produced in Escherichia coli (2018), Biochemistry, 57, 2889-2901 .
[Hollingsworth 2018] Hollingsworth, T.S.; Hollingsworth, R.L.; Lord, R.L.; Groysman, S. Cooperative bimetallic reactivity of a heterodinuclear molybdenum-copper model of Mo-Cu CODH (2018), Dalton Trans., 47, 10017-10024 .
[Reginald 2019] Reginald, S.; Lee, Y.; Lee, H.; Jang, N.; Chang, I. Electrocatalytic and biosensing properties of aerobic carbon monoxide dehydrogenase from Hydrogenophaga pseudoflava immobilized on Au electrode towards carbon monoxide oxidation (2019), Electroanalysis, 31, 1635-1640 .